2-ethoxy-3-(4-(2-(4-trifluoromethanesulfonyloxyphenyl)ethoxy)phenyl)propionic acid
Mus musculus, Comparative Toxicogenomics Database, MeSH C514869

Interactions in context:
- 2-ethoxy-3-(4-(2-(4-trifluoromethanesulfonyloxyphenyl)ethoxy)phenyl)propionic acid promotes the reaction [Sodium Glutamate results in increased activity of GPT protein] (PMID 18048028)
- 2-ethoxy-3-(4-(2-(4-trifluoromethanesulfonyloxyphenyl)ethoxy)phenyl)propionic acid inhibits the reaction [Sodium Glutamate results in decreased expression of IRS2 mRNA] (PMID 18048028)

Effects on cell and tissue processes:
- 2-ethoxy-3-(4-(2-(4-trifluoromethanesulfonyloxyphenyl)ethoxy)phenyl)propionic acid inhibits the reaction [Sodium Glutamate results in increased cholesterol biosynthetic process], in Plasma (PMID 18048028)
- 2-ethoxy-3-(4-(2-(4-trifluoromethanesulfonyloxyphenyl)ethoxy)phenyl)propionic acid inhibits the reaction [Alanine promotes the reaction [Sodium Glutamate results in increased gluconeogenesis]], in Blood (PMID 18048028)
- 2-ethoxy-3-(4-(2-(4-trifluoromethanesulfonyloxyphenyl)ethoxy)phenyl)propionic acid results in decreased glycogen biosynthetic process, in Liver (PMID 18048028)
- 2-ethoxy-3-(4-(2-(4-trifluoromethanesulfonyloxyphenyl)ethoxy)phenyl)propionic acid results in decreased glycogen biosynthetic process, in Heart (PMID 18048028)
- 2-ethoxy-3-(4-(2-(4-trifluoromethanesulfonyloxyphenyl)ethoxy)phenyl)propionic acid promotes the reaction [Sodium Glutamate results in increased L-aspartate:2-oxoglutarate aminotransferase activity], in Plasma (PMID 18048028)
- [2-ethoxy-3-(4-(2-(4-trifluoromethanesulfonyloxyphenyl)ethoxy)phenyl)propionic acid co-treated with Sodium Glutamate] results in increased superoxide dismutase activity, in Myocardium (PMID 18048028)
- 2-ethoxy-3-(4-(2-(4-trifluoromethanesulfonyloxyphenyl)ethoxy)phenyl)propionic acid inhibits the reaction [Sodium Glutamate results in increased triglyceride biosynthetic process], in Plasma (PMID 18048028)
- 2-ethoxy-3-(4-(2-(4-trifluoromethanesulfonyloxyphenyl)ethoxy)phenyl)propionic acid inhibits the reaction [Sodium Glutamate results in increased triglyceride biosynthetic process], in Heart (PMID 18048028)
- 2-ethoxy-3-(4-(2-(4-trifluoromethanesulfonyloxyphenyl)ethoxy)phenyl)propionic acid inhibits the reaction [Sodium Glutamate results in increased triglyceride biosynthetic process], in Liver (PMID 18048028)
